irx3a (ZFIN:ZDB-GENE-991119-5)
GO-CAM causal activity model. Organism: Danio rerio.

Annotated activities:
- irx3a acts causally upstream of or within gastrulation [mutant phenotype: PMID 15580554]
- irx3a acts causally upstream of or within endocrine pancreas development [mutant phenotype: PMID 20080751]